Adenylosuccinate synthetase isozyme 1 (gene ADSSL1, UniProt Q8N142, HMDBP00884, locus 14q32.33); also called AMPSase 1, AdSS 1, Adenylosuccinate synthetase, basic isozyme, Adenylosuccinate synthetase, muscle isozyme, IMP--aspartate ligase 1, M-type adenylosuccinate synthetase

Organism: Homo sapiens
EC: 6.3.4.4
Location: Cytoplasm
General function: Involved in adenylosuccinate synthase activity
Specific function: Component of the purine nucleotide cycle (PNC), which interconverts IMP and AMP to regulate the nucleotide levels in various tissues, and which contributes to glycolysis and ammoniagenesis. Catalyzes the first committed step in the biosynthesis of AMP from IMP (By similarity).
Domains: Adenylsucc_synt (PF00709)

Reactions
reaction R01135 (experimental data)

Pathways
Alanine, aspartate and glutamate metabolism (map00250); AMP biosynthesis via de novo pathway; Aspartate Metabolism (SMP00067); Canavan Disease (SMP00175); Hypoacetylaspartia (SMP00192); Purine metabolism (map00230)

Associated metabolites
L-Aspartic acid (PMID 17139284, 17016423); Adenylsuccinic acid; Inosinic acid; Guanosine triphosphate; Magnesium; Guanosine diphosphate; Phosphate

Gene Ontology
Biological process: purine nucleobase metabolic process; immune system process; 'de novo' AMP biosynthetic process; AMP biosynthetic process
Cellular component: cytosol
Component: intracellular part; cytoplasm; cell part
Function: cation binding; adenylosuccinate synthase activity; gtp binding; guanyl ribonucleotide binding; guanyl nucleotide binding; purine nucleotide binding; ligase activity; ion binding; metal ion binding; binding; nucleotide binding; catalytic activity; magnesium ion binding; ligase activity, forming carbon-nitrogen bonds
Molecular function: GTP binding; adenylosuccinate synthase activity; phosphate ion binding; magnesium ion binding
Process: metabolic process; nitrogen compound metabolic process; cellular nitrogen compound metabolic process; purine nucleotide metabolic process; purine nucleotide biosynthetic process; nucleobase, nucleoside, nucleotide and nucleic acid metabolic process; nucleobase, nucleoside and nucleotide metabolic process; nucleoside phosphate metabolic process; nucleotide metabolic process

References
PMID 14702039, PMID 15489334, PMID 18083107, PMID 15786719